Reaction: 7,2'-dihydroxy-4',5'-methylenedioxyisoflav-3-ene (MNXM147871) + H2O (WATER) = (3R,4R)-3-(6-hydroxy-1,3-benzodioxol-5-yl)-3,4-dihydro-2H-chromene-4,7-diol (MNXM97361)
Mass and charge balanced.
Compounds:
- 7,2'-dihydroxy-4',5'-methylenedioxyisoflav-3-ene (MNXM147871; metacycM:CPD-17616), C16H12O5, charge 0, SMILES OC1=CC=C2C=C(C3=C(O)C=C4OCOC4=C3)COC2=C1
- H2O (WATER; mnx:WATER), H2O, charge 0, SMILES [H]O[H]
- (3R,4R)-3-(6-hydroxy-1,3-benzodioxol-5-yl)-3,4-dihydro-2H-chromene-4,7-diol (MNXM97361; chebi:142868), C16H14O6, charge 0, SMILES OC1=CC=C2C(=C1)OC[C@@H](C1=C(O)C=C3OCOC3=C1)[C@H]2O

The same reaction in each source database:
- MetaCyc: (3R,4R)-3-(6-hydroxy-1,3-benzodioxol-5-yl)-3,4-dihydro-2H-chromene-4,7-diol => 7,2'-dihydroxy-4',5'-methylenedioxyisoflav-3-ene + H2O
- ModelSEED: (3R)-3-(6-hydroxy-2H-1,3-benzodioxol-5-yl)-3,4-dihydro-2H-1-benzopyran-4,7-diol = H2O + 7,2'-dihydroxy-4',5'-methylenedioxyisoflav-3-ene

Names: soflavene synthase
EC numbers: 4.2.1
Source identifiers: MetaCyc RXN-16376, ModelSEED rxn44311
MetaNetX MNXR120040
